# (S)-3-hydroxyisobutyryl-CoA hydrolase
KEGG reaction R05064

Equation:
(S)-3-Hydroxyisobutyryl-CoA + H2O <=> CoA + (S)-3-Hydroxyisobutyrate

Compounds:
* H2O (C00001, H2O)
* CoA (C00010, C21H36N7O16P3S)
* (S)-3-Hydroxyisobutyryl-CoA (C06000, C25H42N7O18P3S)
* (S)-3-Hydroxyisobutyrate (C06001, C4H8O3)

Substrate-product pairs:
* CoA / (S)-3-Hydroxyisobutyryl-CoA (RC00004)
* (S)-3-Hydroxyisobutyryl-CoA / (S)-3-Hydroxyisobutyrate (RC00137)

Pathways:
* Valine, leucine and isoleucine degradation (map00280)
* Metabolic pathways (map01100)

Enzymes:
* 3-hydroxyisobutyryl-CoA hydrolase (EC 3.1.2.4)

Orthologs:
* 3-hydroxyisobutyryl-CoA hydrolase (HIBCH, K05605): human HIBCH; budding yeast EHD3; Arabidopsis AT1G06550, AT2G30650, AT2G30660, AT3G24360, AT3G60510, AT4G13360, AT4G31810, CHY1

Cross-references:
* RHEA: 31254
